Candidate Homo sapiens genes, from OCR of the figure and alias matching: NDUFA3, NDUFS3, NDUFA6, NDUFB6, NDUFA9, NDUFB4, UQCRC1, SNCA, NDUFA10, CYCS, DLST, MTIF2, HSPA9, SIGLEC9, ACAA2, PARK7, ACO2, UBC, OGDH, PDK1, ACSL1, HADHB, ITGB1, DLG4, SDHA, TRAP1, SUCLG1, KCNJ11, COX6C, HSPB2, IVD, UQCRQ, NDUFS1

Caption: Ingenuity Pathway Analysis of mitochondrial proteomic networks influenced in the IFM by nano-TiO2 exposure (A) and preserved in the IFM of mPHGPx nano-TiO2 exposed (B). Four networks, including reactive oxygen species production, oxidative phosphorylation, citric acid cycle, and fatty acid oxidation were identified. Green indicates proteins increased with nano-TiO2 exposure and red indicates proteins downregulated following nano-TiO2 exposure. Grey indicates proteins unchanged by nano-TiO2 exposure but are part of their respective networks.
Paper: Reactive Oxygen Species Damage Drives Cardiac and Mitochondrial Dysfunction Following Acute Nano-Titanium Dioxide Inhalation Exposure. Cody E. Nichols, et al. Nanotoxicology. ;12(1):32-48. PMC5777890, F7
Pathway figure: Reactive Oxygen Species Damage Drives Cardiac and Mitochondrial Dysfunction Following Acute Nano-Titanium Dioxide Inhalation Exposure
